Organism: Homo sapiens
Source: GPCRdb, functional category of intercellular communication
Parent category: receptor

Members (1):
- GPER1

Category: class a rhodopsin steroid estrogen g protein coupled